hsa-miR-7161-5p
Homo sapiens, miRTarBase

Content: experimentally tested microRNA to target interactions; genes are those of the organism named

Weak evidence from HITS-CLIP, PMID 19536157 (8):
ARMC10, CACNB2, FGD6, HMBOX1, MN1, RANBP2, TGFBR2, UBE2W

Weak evidence from HITS-CLIP, PMID 23313552 (3):
- CEMIP2 (cell migration inducing hyaluronidase 2)
- LONRF3 (LON peptidase N-terminal domain and ring finger 3)
- MMGT1 (membrane magnesium transporter 1)

Weak evidence from HITS-CLIP, PMID 23706177 (1):
TRMT9B

Weak evidence from HITS-CLIP, PMID 23824327 (13):
- AFF1 (ALF transcription elongation factor 1)
- ANAPC7 (anaphase promoting complex subunit 7)
- ANXA4 (annexin A4)
- EPB41L3 (erythrocyte membrane protein band 4.1 like 3)
- MAPK6 (mitogen-activated protein kinase 6)
- ORAI1 (ORAI calcium release-activated calcium modulator 1)
- SAR1A (secretion associated Ras related GTPase 1A)
- SCN1A (sodium voltage-gated channel alpha subunit 1)
- TCP11L1 (t-complex 11 like 1)
- TMPPE (transmembrane protein with metallophosphoesterase domain)
- TOR1AIP2 (torsin 1A interacting protein 2)
- TSC1 (TSC complex subunit 1)
- ZNF705A (zinc finger protein 705A)

Weak evidence from HITS-CLIP, PMID 24906430 (1):
- KATNAL1 (katanin catalytic subunit A1 like 1)

Weak evidence from HITS-CLIP, PMID 27418678 (3):
TTC39B SET XXYLT1

Weak evidence from PAR-CLIP, PMID 20371350 (15):
BAG4, CENPQ, CLDN12, CNTNAP2, EIF4A3, GFPT1, HMGB1, LCOR, LRRC58, NHS, PTP4A1, SFT2D2, YRDC, ZNF277, ZNF678

Weak evidence from PAR-CLIP, PMID 21572407 (5):
- ARGLU1 (arginine and glutamate rich 1)
- DAPK2 (death associated protein kinase 2)
- H2BC21 (H2B clustered histone 21)
- TMEM185B (transmembrane protein 185B)
- ZNF608 (zinc finger protein 608)

Weak evidence from PAR-CLIP, PMID 22012620 (10):
ACOT9, ARHGAP15, ATP6V1C1, GPC6, PLEKHG2, STYK1, TMEM220, UGT2A1, UGT2A2, ZNF780A

Weak evidence from PAR-CLIP, PMID 22100165 (14):
- ADH5 (alcohol dehydrogenase 5 (class III), chi polypeptide)
- CCDC59 (coiled-coil domain containing 59)
- CHD7 (chromodomain helicase DNA binding protein 7)
- CNNM3 (cyclin and CBS domain divalent metal cation transport mediator 3)
- CRIPT (CXXC repeat containing interactor of PDZ3 domain)
- GOLGA6L10 (golgin A6 family like 10)
- GOLGA6L4 (golgin A6 family like 4)
- GOLGA8H (golgin A8 family member H)
- GOLGA8J (golgin A8 family member J)
- GOLGA8M (golgin A8 family member M)
- MAN1A2 (mannosidase alpha class 1A member 2)
- MSH6 (mutS homolog 6)
- PACSIN2 (protein kinase C and casein kinase substrate in neurons 2)
- TRIM5 (tripartite motif containing 5)

Weak evidence from PAR-CLIP, PMID 22291592 (1):
- CLDN1 (claudin 1)

Weak evidence from PAR-CLIP, PMID 23446348 (9):
- C1orf50 (chromosome 1 open reading frame 50)
- DNAJC10 (DnaJ heat shock protein family (Hsp40) member C10)
- FLCN (folliculin)
- GNL3L (G protein nucleolar 3 like)
- INCENP (inner centromere protein)
- LDHD (lactate dehydrogenase D)
- MNX1 (motor neuron and pancreas homeobox 1)
- NUCKS1 (nuclear casein kinase and cyclin dependent kinase substrate 1)
- ZNFX1 (zinc finger NFX1-type containing 1)

Weak evidence from PAR-CLIP, PMID 23592263 (9):
- G3BP1 (G3BP stress granule assembly factor 1)
- NRAS (NRAS proto-oncogene, GTPase)
- IL20RB (interleukin 20 receptor subunit beta)
- KLHL21 (kelch like family member 21)
- SFMBT2 (Scm like with four mbt domains 2)
- PCNA (proliferating cell nuclear antigen)
- BZW1 (basic leucine zipper and W2 domains 1)
- KIF5B (kinesin family member 5B)
- TMEM214 (transmembrane protein 214)

Weak evidence from PAR-CLIP, PMID 23708386 (1):
- TMEM167A (transmembrane protein 167A)

Weak evidence from PAR-CLIP, PMID 24398324 (3):
IGF1R, PLEKHF2, CDC42SE1

Weak evidence from PAR-CLIP, PMID 26701625 (2):
HDGF CLDND1

Weak evidence from PAR-CLIP, PMID 27292025 (5):
YPEL4 NFE2L1 PCF11 PROX1 PPP2CA
